RPL13P8 (Homo sapiens): relations recorded in Comparative Toxicogenomics Database

RPL13P8 is affected by niclosamide [PMID 36318118].